Participants:
- 1-acyl-2-(9Z,12Z)-octadecadienoyl-sn-glycero-3-phosphoethanolamine [1-acyl-2-linoleoyl-sn-glycero-3-phosphoethanolamine zwitterion]: CHEBI:75069; formula C24H43NO8PR, charge 0; SMILES *C(=O)OC[C@H](COP(=O)([O-])OCC[NH3+])OC(=O)CCCCCCC/C=C\C/C=C\CCCCC
- H2O [water]: CHEBI:15377; formula H2O, charge 0; SMILES O
- a 1-acyl-sn-glycero-3-phosphoethanolamine [1-acyl-sn-glycero-3-phosphoethanolamine zwitterion]: CHEBI:64381; formula C6H13NO7PR, charge 0; SMILES [1*]C(=O)OC[C@@H](O)COP(=O)([O-])OCC[NH3+]
- (9Z,12Z)-octadecadienoate [linoleate]: CHEBI:30245; formula C18H31O2, charge -1; SMILES CCCCC/C=C\C/C=C\CCCCCCCC(=O)[O-]
- H(+) [hydron]: CHEBI:15378; formula H, charge 1; SMILES [H+]
Reaction SMILES (left to right): *C(=O)OC[C@H](COP(=O)([O-])OCC[NH3+])OC(=O)CCCCCCC/C=C\C/C=C\CCCCC.[H]O[H]>>[1*]C(=O)OC[C@@H](O)COP(=O)([O-])OCC[NH3+].CCCCC/C=C\C/C=C\CCCCCCCC(=O)[O-].[H+]
Status: approved, chemically balanced.

Enzymes curated in Swiss-Prot (5 proteins, 5 organisms):
- Cavia porcellus (Guinea pig): PLB1, Phospholipase B1, membrane-associated (O70320; physiological direction left-to-right; experimental; PMID:2722844)
- Homo sapiens (Human): PNPLA8, Calcium-independent phospholipase A2-gamma (Q9NP80; physiological direction left-to-right; experimental; PMID:15695510)
- Mus musculus (Mouse): Pnpla8, Calcium-independent phospholipase A2-gamma (Q8K1N1; physiological direction left-to-right; by similarity)
- Oryctolagus cuniculus (Rabbit): PNPLA8, Calcium-independent phospholipase A2-gamma (Q5XTS1; physiological direction left-to-right; by similarity)
- Rattus norvegicus (Rat): Pnpla8, Calcium-independent phospholipase A2-gamma (D3ZRC4; physiological direction left-to-right; by similarity)

Literature: PMID:15695510

These participants make up RHEA:40639: 1-acyl-2-(9Z,12Z)-octadecadienoyl-sn-glycero-3-phosphoethanolamine + H2O = a 1-acyl-sn-glycero-3-phosphoethanolamine + (9Z,12Z)-octadecadienoate + H(+)
Specific form of: a 1,2-diacyl-sn-glycero-3-phosphoethanolamine + H2O = a 1-acyl-sn-glycero-3-phosphoethanolamine + a fatty acid + H(+) (RHEA:44604)
General form of 1 reaction(s):
- 1-hexadecanoyl-2-(9Z,12Z-octadecadienoyl)-sn-glycero-3-phosphoethanolamine + H2O = 1-hexadecanoyl-sn-glycero-3-phosphoethanolamine + (9Z,12Z)-octadecadienoate + H(+) (RHEA:40815)
